2,3-hexanedione
Oryctolagus cuniculus, Comparative Toxicogenomics Database, MeSH C043231

Interactions in context:
- DHRS11 protein results in increased reduction of 2,3-hexanedione (PMID 30926317)
